Organism: Shewanella baltica (strain OS185)

Sub-pathway: sn-glycerol 3-phosphate from glycerol
Step 1 of 1: Glycerol kinase, gene glpK (Shew185_0390), UniProt A6WIC0, EC 2.7.1.30
  glycerol + ATP = sn-glycerol 3-phosphate + ADP + H(+) [RHEA:21644]
  Regulation: Inhibited by fructose 1,6-bisphosphate (FBP).
  Function: Key enzyme in the regulation of glycerol uptake and metabolism. Catalyzes the phosphorylation of glycerol to yield sn-glycerol 3-phosphate.
  Evidence for the pathway: by sequence model

Pathway: glycerol degradation via glycerol kinase pathway (polyol metabolism) in Shewanella baltica (strain OS185).
